# ZraR regulon

Organism: Escherichia coli K-12 MG1655
Source: RegulonDB 14.5
Regulator type: transcription factor
Targets: 28 genes (25 activated, 3 repressed, 0 both)
Sequences: binding site in capitals, flanks in lower case

ZraR, "zinc resistance-associated regulator," controls the expression of genes involved in tolerance to high zinc concentrations. Based on chromatin immunoprecipitation followed by sequencing (ChIp-Seq) and RT-qPCR, 25 new genes regulated by ZraR were identified. The genes encode proteins of diverse functions that may be critical to maintain envelope integrity and cell survival under stressful conditions; they are mostly involved in the response against stress . The genes of the ZraR regulon are also involved in replication and protein synthesis . This regulator is a member of the two-component regulatory system ZraS/ZraR. The operon contains both genes zraR, which encodes the response regulator, and zraS, which encodes the sensor kinase, and is located next to and in the opposite direction to zraP, a gene regulated by ZraR. It has been suggested that ZraS functions as a zinc receptor . ZraS and ZraR show considerable homology with the proteins NtrB and NtrC, respectively .

Regulated transcription units and genes:
- zraP (promoter zraPp, sigma54): zraP, signaling pathway modulator ZraP
    activator when phosphorylated, site cccgcagcagGCGAGTCATTTTTACTCgtttatcatg at -78.0 from the transcription start; confirmed evidence (a person inferred or reviewed a computer inference of sequence function based on similarity to a consensus sequence.; binding of purified proteins; chip-seq evidence used in manual assertion; chip-exo evidence used in manual assertion; gene expression analysis; high-throughput rna-seq evidence; high-throughput dna affinity purification (dap) sequencing). PMID 11243806, 30389436, 33172971, 34824476
    activator when phosphorylated, site aagtttcaatGAGTAAAAATGACTCGCtacccgcagc at -107.0 from the transcription start; strong evidence (binding of purified proteins; chip-seq evidence used in manual assertion; chip-exo evidence used in manual assertion; gene expression analysis; high-throughput rna-seq evidence; high-throughput dna affinity purification (dap) sequencing). PMID 11243806, 30389436, 33172971, 34824476
- zraSR (promoter zraSp, sigma54): zraS, sensor histidine kinase ZraS; zraR, DNA-binding transcriptional activator ZraR
    activator when phosphorylated, site catgataaacGAGTAAAAATGACTCGCctgctgcggg at -115.0 from the transcription start; confirmed evidence (a person inferred or reviewed a computer inference of sequence function based on similarity to a consensus sequence.; binding of purified proteins; chip-seq evidence used in manual assertion; chip-exo evidence used in manual assertion; gene expression analysis; high-throughput rna-seq evidence; high-throughput dna affinity purification (dap) sequencing). PMID 11243806, 33172971, 34824476, 30389436
    activator when phosphorylated, site gctgcgggtaGCGAGTCATTTTTACTCattgaaactt at -86.0 from the transcription start; strong evidence (binding of purified proteins; chip-seq evidence used in manual assertion; chip-exo evidence used in manual assertion; gene expression analysis; high-throughput rna-seq evidence; high-throughput dna affinity purification (dap) sequencing). PMID 11243806, 33172971, 34824476, 30389436
- cspB: cspB, Qin prophage; cold shock-like protein CspB
    activator when phosphorylated, site agttctcattTCAGGTGTTATTCACTTAttccttcttt at -98.5 from the first gene; strong evidence (inferred computationally without human oversight; chip-seq evidence used in manual assertion; gene expression analysis). PMID 30389436
- yjjY: yjjY, uncharacterized protein YjjY
    activator when phosphorylated, site tcatagccttCCGCTTCGAAAATACTTTtcaacgtgtt at -162.5 from the first gene; strong evidence (inferred computationally without human oversight; chip-seq evidence used in manual assertion; gene expression analysis). PMID 30389436
- yrdD: yrdD, putative DNA topoisomerase
    activator when phosphorylated, site agtgaatgaaGGTATGCTGCATTAATCAtttctttaat at -34.5 from the first gene; strong evidence (inferred computationally without human oversight; chip-seq evidence used in manual assertion; gene expression analysis). PMID 30389436
- acrE: acrE, multidrug efflux pump membrane fusion lipoprotein AcrE
    activator when phosphorylated, site ctctttcaacCCGCGTCAAAATAAAACAgtagaatatt at -183.5 from the first gene; strong evidence (inferred computationally without human oversight; chip-seq evidence used in manual assertion; gene expression analysis). PMID 30389436
- cpxP: cpxP, periplasmic protein CpxP
    activator when phosphorylated, site catgtttgcaGCCTGAATCGTAAACTCTctatcgttga at -49.5 from the first gene; strong evidence (inferred computationally without human oversight; chip-seq evidence used in manual assertion; gene expression analysis). PMID 30389436
- exuR: exuR, DNA-binding transcriptional repressor ExuR
    activator when phosphorylated, site cattaacgttTCGTGTAAGTTTTAGTTTcccttcaaag at -116.5 from the first gene; strong evidence (inferred computationally without human oversight; chip-seq evidence used in manual assertion; gene expression analysis). PMID 30389436
- fliA: fliA, RNA polymerase sigma factor FliA
    activator when phosphorylated, site taatcatgccGATAACTCATATAACGCAgggctgttta at -21.5 from the first gene; strong evidence (inferred computationally without human oversight; chip-seq evidence used in manual assertion; gene expression analysis). PMID 30389436
- glnA: glnA, glutamine synthetase
    activator when phosphorylated, site ccttttagggGCAATTTAAAAGTTGGCAcagatttcgc at -103.5 from the first gene; strong evidence (inferred computationally without human oversight; chip-seq evidence used in manual assertion; gene expression analysis). PMID 30389436
- glnH: glnH, L-glutamine ABC transporter periplasmic binding protein
    activator when phosphorylated, site cacgtttttgCCGCATCTCGAAAAATCAaggagttgca at -93.5 from the first gene; strong evidence (inferred computationally without human oversight; chip-seq evidence used in manual assertion; gene expression analysis). PMID 30389436
- rpoH: rpoH, RNA polymerase sigma factor RpoH
    activator when phosphorylated, site gtcacattttGTGCGTAATTTATTCACAagcttgcatt at -139.5 from the first gene; strong evidence (inferred computationally without human oversight; chip-seq evidence used in manual assertion; gene expression analysis). PMID 30389436
- ssrA: ssrA, tmRNA
    activator when phosphorylated, site ctctccggcgGCGCGAATGAACATCTTAttggctatca at -154.5 from the first gene; strong evidence (inferred computationally without human oversight; chip-seq evidence used in manual assertion; gene expression analysis). PMID 30389436
- raiA: raiA, ribosome-associated inhibitor A
    activator when phosphorylated, site gagatattccTCAAGTAAAAAAACATCTcttcctgcga at -139.5 from the first gene; strong evidence (inferred computationally without human oversight; chip-seq evidence used in manual assertion; gene expression analysis). PMID 30389436
- rfaD: rfaD, ADP-L-glycero-D-mannoheptose 6-epimerase
    activator when phosphorylated, site attcgtgtctGAGATTGTCTCTGACTCCataattcgaa at -29.5 from the first gene; strong evidence (inferred computationally without human oversight; chip-seq evidence used in manual assertion; gene expression analysis). PMID 30389436
- yhhY: yhhY, N-acetyltransferase YhhY
    activator when phosphorylated, site cttcctgatcGCGAGACAATAATAATCAttctcattcg at -114.5 from the first gene; strong evidence (inferred computationally without human oversight; chip-seq evidence used in manual assertion; gene expression analysis). PMID 30389436
- sspA: sspA, stringent starvation protein A
    activator when phosphorylated, site cctggtggctGGTAGCAGTAAAAATTCTgactatacct at -29.5 from the first gene; strong evidence (inferred computationally without human oversight; chip-seq evidence used in manual assertion; gene expression analysis). PMID 30389436
- gadW: gadW, DNA-binding transcriptional dual regulator GadW
    activator when phosphorylated, site ttagtatactGAAATTGAAATAATCGCAgtatgaaata at -31.5 from the first gene; strong evidence (inferred computationally without human oversight; chip-seq evidence used in manual assertion; gene expression analysis). PMID 30389436
- yhdW: yhdW, putative ABC transporter periplasmic binding protein YhdW
    activator when phosphorylated, site ccagcgtgctGCTTGCCGTTGCAAATCAggcgctgctg at 52.5 from the first gene; strong evidence (inferred computationally without human oversight; chip-seq evidence used in manual assertion; gene expression analysis). PMID 30389436
- mdtL: mdtL, efflux pump MdtL
    activator when phosphorylated; weak evidence (chip-seq evidence used in manual assertion; gene expression analysis). PMID 30389436
- pnp: pnp, polynucleotide phosphorylase
    activator when phosphorylated; weak evidence (chip-seq evidence used in manual assertion; gene expression analysis). PMID 30389436
- tnaAB: tnaA, tryptophanase; tnaB, tryptophan:H+ symporter TnaB
    activator when phosphorylated; weak evidence (chip-seq evidence used in manual assertion; gene expression analysis). PMID 30389436
- rmf: rmf, ribosome modulation factor
    repressor when phosphorylated; strong evidence (binding of purified proteins; quantitative reverse transcription polymerase chain reaction evidence). PMID 36902154
- mgtA: mgtA, Mg2+ importing P-type ATPase
    activator when phosphorylated; weak evidence (chip-exo evidence used in manual assertion; high-throughput rna-seq evidence). PMID 33172971
- fhuA: fhuA, ferrichrome outer membrane transporter/phage receptor
    repressor when phosphorylated; weak evidence (chip-exo evidence used in manual assertion; high-throughput rna-seq evidence). PMID 33172971
- cspA: cspA, cold shock protein CspA
    repressor when phosphorylated; weak evidence (chip-exo evidence used in manual assertion; high-throughput rna-seq evidence). PMID 33172971

Encoded by: zraR
Also called: HydG; ZraR response regulator
Active forms: DNA-binding transcriptional activator ZraR-phosphorylated
